A KEGG ortholog group

## Pathways
* Protein processing in endoplasmic reticulum (map04141)
* Spinocerebellar ataxia (map05017)
* Pathways of neurodegeneration - multiple diseases (map05022)

## Diseases
* Spinocerebellar ataxia (SCA) (H00063)
* Machado-Joseph disease (H01478)

## Functional classification
* KEGG Orthology (KO) > Brite Hierarchies > Protein families: metabolism > Peptidases and inhibitors
* KEGG Orthology (KO) > Brite Hierarchies > Protein families: genetic information processing > Ubiquitin system
* Peptidases and inhibitors > Cysteine peptidases > Family C86
* Ubiquitin system > Deubiquitinating enzyme (DUB) > Ubiquitin-specific proteases (UBPs) > this ortholog

The ortholog described above: ataxin-3
KEGG ortholog K11863
Symbol: ATXN3, MJD
EC: 3.4.22.-

## Genes in model organisms
* Homo sapiens (human): ATXN3, ATXN3L
* Mus musculus (house mouse): Atxn3
* Caenorhabditis elegans (nematode): atx-3
* Arabidopsis thaliana (thale cress): AT3G54130
* Rattus norvegicus (rat): Atxn3
* Danio rerio (zebrafish): atxn3
* Oryza sativa japonica (Japanese rice): 4324808

## References
* Mao Y et al. Deubiquitinating function of ataxin-3: insights from the solution structure of the Josephin domain. Proc Natl Acad Sci U S A 102:12700-5 (2005) doi:10.1073/pnas.0506344102
* Kawaguchi Y et al. CAG expansions in a novel gene for Machado-Joseph disease at chromosome 14q32.1. Nat Genet 8:221-8 (1994) PMID:7874163
